Enzyme: PDK4
Species: Rattus norvegicus
Database: iPTMnet
Note: the organism is that of the substrates

Substrates (phosphorylation sites) (1):
- Pdha1 (pyruvate dehydrogenase E1 subunit alpha 1): S293 (UniProt); S300 (UniProt); PMID 19341700
